MNXR114766: dTDP-glucose:NAD+ 6-oxidoreductase

Reaction: 2 NADH (MNXM10) + dTDP-D-glucuronate (MNXM737541) = dTDP-alpha-D-glucose (MNXM1105949) + 2 NAD(+) (MNXM8) + H2O (WATER)
Mass and charge balanced.
Compounds:
- NADH (MNXM10; chebi:57945), C21H27N7O14P2, charge -2, SMILES NC(=O)C1=CN([C@@H]2O[C@H](COP(=O)([O-])OP(=O)([O-])OC[C@H]3O[C@@H](N4C=NC5=C4N=CN=C5N)[C@H](O)[C@@H]3O)[C@@H](O)[C@H]2O)C=CC1
- dTDP-D-glucuronate (MNXM737541; keggC:C06017), C16H24N2O17P2, charge 0, SMILES CC1=CN([C@H]2C[C@H](O)[C@@H](COP(=O)(O)OP(=O)(O)O[C@H]3O[C@H](C(=O)O)[C@@H](O)[C@H](O)[C@H]3O)O2)C(=O)NC1=O
- dTDP-alpha-D-glucose (MNXM1105949; chebi:57477), C16H24N2O16P2, charge -2, SMILES CC1=CN([C@H]2C[C@H](O)[C@@H](COP(=O)([O-])OP(=O)([O-])O[C@H]3O[C@H](CO)[C@@H](O)[C@H](O)[C@H]3O)O2)C(=O)NC1=O
- NAD(+) (MNXM8; chebi:57540), C21H26N7O14P2, charge -1, SMILES NC(=O)C1=CC=C[N+]([C@@H]2O[C@H](COP(=O)([O-])OP(=O)([O-])OC[C@H]3O[C@@H](N4C=NC5=C4N=CN=C5N)[C@H](O)[C@@H]3O)[C@@H](O)[C@H]2O)=C1
- H2O (WATER; mnx:WATER), H2O, charge 0, SMILES [H]O[H]
EC numbers: 1.1.1.-

The same reaction in each source database:
- KEGG R11471 (dTDP-glucose:NAD+ 6-oxidoreductase): dTDP-glucose + 2 NAD+ + H2O <=> dTDP-D-glucuronate + 2 NADH + 2 H+
